Organism: Pseudomonas aeruginosa PAO1
Location: Cytoplasm
General function: Involved in catalytic activity
Specific function: Synthesis of KDO 8-P which is required for lipid A maturation and cellular growth

Metabolites
3-Deoxy-D-manno-octulosonate 8-phosphate; D-Arabinose 5-phosphate; Inorganic phosphate; Phosphate; Phosphoenolpyruvic acid; Water

Gene Ontology
Component: cell part; cytoplasm; intracellular part
Function: 3-deoxy-8-phosphooctulonate synthase activity; catalytic activity; transferase activity; transferase activity, transferring alkyl or aryl (other than methyl) groups
Process: biosynthetic process; metabolic process

Protein: 2-dehydro-3-deoxyphosphooctonate aldolase (kdsA, PA3636); also called 3-deoxy-D-manno-octulosonic acid 8-phosphate synthase, KDO-8-phosphate synthase, KDO 8-P synthase, KDOPS, Phospho-2-dehydro-3-deoxyoctonate aldolase